Signalling family: TAC signalling
Organism: Mus musculus
Source: CellChatDB v2

Ligand -> receptor pairs (+ joins subunits):
Tac1 -> Tacr1 (secreted signaling; KEGG: mmu04080)
Tac4 -> Tacr1 (secreted signaling; KEGG: mmu04080)
Tac1 -> Tacr2 (secreted signaling; KEGG: mmu04080)
Tac2 -> Tacr3 (secreted signaling; KEGG: mmu04080)

Ligand-side genes: Tac1 (Protachykinin-1); Tac2; Tac4 (Tachykinin-4)
Receptor genes: Tacr1 (Substance-P receptor); Tacr2 (Substance-K receptor); Tacr3 (Neuromedin-K receptor)